RHEA:56496: gypsogenin + reduced [NADPH--hemoprotein reductase] + O2 = gypsogenate + oxidized [NADPH--hemoprotein reductase] + H2O + 2 H(+)

Left side:
- gypsogenin [gypsogenin(1−)]: CHEBI:140467; formula C30H45O4, charge -1; SMILES CC1(C)CC[C@]2(C(=O)[O-])CC[C@]3(C)C(=CC[C@@H]4[C@@]5(C)CC[C@H](O)[C@@](C)(C=O)[C@@H]5CC[C@]43C)[C@@H]2C1
- reduced [NADPH--hemoprotein reductase]: GENERIC:11964; reactive part FMNH2 (CHEBI:57618)
- O2 [dioxygen]: CHEBI:15379; formula O2, charge 0; SMILES O=O
Right side:
- gypsogenate [gypsogenate(2−)]: CHEBI:140468; formula C30H44O5, charge -2; SMILES CC1(C)CC[C@]2(C(=O)[O-])CC[C@]3(C)C(=CC[C@@H]4[C@@]5(C)CC[C@H](O)[C@@](C)(C(=O)[O-])[C@@H]5CC[C@]43C)[C@@H]2C1
- oxidized [NADPH--hemoprotein reductase]: GENERIC:11965; reactive part FMN (CHEBI:58210)
- H2O [water]: CHEBI:15377; formula H2O, charge 0; SMILES O
- 2 x H(+) [hydron]: CHEBI:15378; formula H, charge 1; SMILES [H+]
Reaction SMILES (left to right): [H][C@]12CC=C3[C@]4([H])CC(C)(C)CC[C@]4(C(=O)[O-])CC[C@@]3(C)[C@]1(C)CC[C@]1([H])[C@]2(C)CC[C@H](O)[C@@]1(C)C=O.CC1=C(C)C=C2C(=C1)NC1=C(NC(=O)NC1=O)N2C[C@H](O)[C@H](O)[C@H](O)COP(=O)([O-])[O-].O=O>>[H][C@]12C/C=C3/[C@]4([H])CC(C)(C)CC[C@]4(C(=O)[O-])CC[C@@]3(C)[C@]1(C)CC[C@]1([H])[C@]2(C)CC[C@H](O)[C@@]1(C)C(=O)[O-].CC1=C(C)C=C2C(=C1)/N=C1/C(=O)[N-]C(=O)N=C1N2C[C@H](O)[C@H](O)[C@H](O)COP(=O)([O-])[O-].[H]O[H].[H+].[H+]
Status: approved, chemically balanced.
Comment: RHEA:56496 part of RHEA:56484

Literature: PMID:23378447
